Curated chemical-gene interactions, Comparative Toxicogenomics Database
Organism: Mus musculus

Interactions in context:
- LAG3 protein affects the susceptibility to the compound (PMID 33093155)

Effects on cell and tissue processes:
- [LAG3 protein co-treated with the compound] affects inflammatory response, in Skin (PMID 33093155)
- the compound affects regulation of mitochondrial membrane potential, in T-Lymphocytes (PMID 33093155)

Compound: PI-3065 (MeSH C000726939)
